Tomm22: innate immunity interactions
Curated in InnateDB. Organism: Mus musculus.

Eed interacts with Tomm22 (physical association). coimmunoprecipitation, stem cell, embryo, PMID 24457600; affinity chromatography technology, PMID 24457600